ANTXRLP1 (Homo sapiens): relations recorded in Comparative Toxicogenomics Database

ANTXRLP1 is affected by benzo[a]pyrene [PMID 30157460].